tributyl phosphate
Danio rerio, Comparative Toxicogenomics Database, MeSH C009524

Tributyl phosphate results in decreased expression of mRNA:
- ache, gap43, gfap, shha, syn2a, tuba1b (PMID 27018022)

Tributyl phosphate results in increased expression of mRNA:
- elavl1a (PMID 27018022)

Tributyl phosphate binds to protein:
- tp53 (PMID 24411723)

Interactions in context:
- tributyl phosphate binds to and results in decreased activity of ESR1 protein (PMID 33049310)
- tributyl phosphate binds to and results in increased activity of ESR2B protein (PMID 33049310)

Effects on cell and tissue processes:
- [tributyl phosphate results in decreased wound healing, spreading of cells] which results in decreased neutrophil chemotaxis, in Embryo, Nonmammalian, Animal Fins (PMID 35690110)
- tributyl phosphate affects neutrophil homeostasis, in Embryo, Nonmammalian, Tail (PMID 35690110)
- [tributyl phosphate affects response to wounding] which affects reactive oxygen species metabolic process, in Embryo, Nonmammalian, Animal Fins (PMID 35690110)
- [[tributyl phosphate affects response to wounding] which affects reactive oxygen species metabolic process] which results in decreased abundance of Reactive Oxygen Species, in Embryo, Nonmammalian, Animal Fins (PMID 35690110)
- [tributyl phosphate affects response to wounding] which results in decreased regeneration, in Embryo, Nonmammalian, Tail (PMID 35690110)
- tributyl phosphate affects response to wounding, in Embryo, Nonmammalian, Animal Fins (PMID 35690110)
- tributyl phosphate affects response to wounding, in Embryo, Nonmammalian, Tail (PMID 35690110)
- [tributyl phosphate affects response to wounding] which affects the expression of CXCL18B mRNA, in Embryo, Nonmammalian, Tail (PMID 35690110)
- [tributyl phosphate affects response to wounding] which affects the expression of CXCL8A mRNA, in Embryo, Nonmammalian, Tail (PMID 35690110)
- [tributyl phosphate affects response to wounding] which affects the expression of TNFA mRNA, in Embryo, Nonmammalian, Tail (PMID 35690110)
- [tributyl phosphate affects response to wounding] which results in decreased expression of BMP2B mRNA, in Embryo, Nonmammalian, Tail (PMID 35690110)
- [tributyl phosphate affects response to wounding] which results in decreased expression of BMP4 mRNA, in Embryo, Nonmammalian, Tail (PMID 35690110)
- [tributyl phosphate affects response to wounding] which results in decreased expression of FGFR1A mRNA, in Embryo, Nonmammalian, Tail (PMID 35690110)
- [tributyl phosphate affects response to wounding] which results in increased expression of CXCL8A protein, in Embryo, Nonmammalian, Tail (PMID 35690110)
- [tributyl phosphate affects response to wounding] which results in increased expression of IL1B protein, in Embryo, Nonmammalian, Tail (PMID 35690110)
- [tributyl phosphate affects response to wounding] which results in increased expression of IL6 mRNA, in Embryo, Nonmammalian, Tail (PMID 35690110)
- [tributyl phosphate affects response to wounding] which results in increased expression of MMP13 protein, in Embryo, Nonmammalian, Tail (PMID 35690110)
- [tributyl phosphate affects response to wounding] which results in increased expression of MMP9 mRNA, in Embryo, Nonmammalian, Tail (PMID 35690110)
- tributyl phosphate affects swimming behavior (PMID 27018022)
- tributyl phosphate results in decreased wound healing, spreading of cells, in Embryo, Nonmammalian, Animal Fins (PMID 35690110)
